2 5,6-dihydroxyindole + O2 = 2 indole-5,6-quinone + 2 H2O
Rhea reaction RHEA:33515

Left side:
- 2 x 5,6-dihydroxyindole: CHEBI:27404; formula C8H7NO2, charge 0; SMILES Oc1cc2cc[nH]c2cc1O
- O2 [dioxygen]: CHEBI:15379; formula O2, charge 0; SMILES O=O
Right side:
- 2 x indole-5,6-quinone: CHEBI:27406; formula C8H5NO2, charge 0; SMILES O=C1C=c2cc[nH]c2=CC1=O
- 2 x H2O [water]: CHEBI:15377; formula H2O, charge 0; SMILES O
Reaction SMILES (left to right): OC1=C(O)C=C2NC=CC2=C1.OC1=C(O)C=C2NC=CC2=C1.O=O>>O=C1/C=C2/C=CN/C2=C/C1=O.O=C1/C=C2/C=CN/C2=C/C1=O.[H]O[H].[H]O[H]
Status: approved, chemically balanced.
Cross-references: MetaCyc RXN-11404; KEGG R04884

Literature: PMID:19374959
